SynGO synapse annotation of Rpl37a
GO-CAM causal activity model. Organism: Mus musculus.
Rationale: Suppl. Table S1 row 3395. Experimental description: "In-depth protein profiling of the postsynaptic density from mouse hippocampus using data-independent acquisition proteomics."

Annotated activities:
1. activity of Rpl37a [cell fractionation, mass spectrometry: PMID 25211037]
   occurs in: synapse (part of hippocampal formation) [PMID 25211037]

Gene products: Rpl37a